MNXR204539: reaction in the MetaNetX namespace

Reaction: Di-N-Desethylamiodarone (DDEA) [side 1] = Di-N-Desethylamiodarone (DDEA) [side 2]
Mass and charge balanced. Transport between compartments.

The same reaction in each source database:
- VMH DDEAte: Di-N-Desethylamiodarone (DDEA) [cytosol] => Di-N-Desethylamiodarone (DDEA) [extracellular]
- VMH DDEAtepp: Di-N-Desethylamiodarone (DDEA) [cytosol] => Di-N-Desethylamiodarone (DDEA) [periplasm]
- VMH DDEAtex: Di-N-Desethylamiodarone (DDEA) [extracellular] => Di-N-Desethylamiodarone (DDEA) [periplasm]
